Pathway figure: Rotenone Modulates Caenorhabditis elegans Immunometabolism and Pathogen Susceptibility
Paper: Rotenone Modulates Caenorhabditis elegans Immunometabolism and Pathogen Susceptibility. Danielle F. Mello, et al. Front Immunol. 2022;13:840272. PMC8902048, F1
Candidate Homo sapiens genes, from OCR of the figure and alias matching: ATF7, ATF5, MTOR

Caption: Conserved regulatory pathways associated to immunometabolism in C. elegans. These include the mitochondrial unfolded protein response (UPRmt), the p38 mitogen-activated protein kinase (MAPK) signaling pathway, the insulin/insulin-like growth factor signaling (IIS) pathway, the forkhead box transcription factor O (FoxO)-mediated signaling, the transforming growth factor-beta (TGFβ) signaling pathway, the nuclear factor erythroid 2-related factor 2 (Nrf2) pathway, the hypoxia-Inducible factor (HIF)-1 regulatory pathway, and the mammalian target of rapamycin (mTOR) pathway. The C. elegans protein names are provided followed by the corresponding human homolog. *The mTOR pathway is regulated by two complexes, TORC1 and TORC2. The main proteins composing these complexes, which are conserved between C. elegans and humans, are the following: LET-363/TOR, DAF-15/Raptor, and RICT-1/Rictor ().
